universal stress protein G
KEGG ortholog K11932
Symbol: uspG

Functional classification
KEGG Orthology (KO) > Not Included in Pathway or Brite > Unclassified: signaling and cellular processes > Signaling proteins

Genes in model organisms
Escherichia coli K-12 MG1655: uspG

Cross-references
COG: COG0589

References
Gustavsson N et al. The universal stress protein paralogues of Escherichia coli are co-ordinately regulated and co-operate in the defence against DNA damage. Mol Microbiol 43:107-17 (2002) doi:10.1046/j.1365-2958.2002.02720.x
Weber A and Jung K. Biochemical properties of UspG, a universal stress protein of Escherichia coli. Biochemistry 45:1620-8 (2006) doi:10.1021/bi051301u
